GLE1, Gle1p (Saccharomyces cerevisiae S288c)

Lipid-related gene in the LIPID MAPS Proteome Database (LMP007022). Gene ID 851320. UniProt Q12315.

Synonyms: BRR3; NLE2; RSS1
Function: Functions as a component of the nuclear pore complex (NPC). NPC components, collectively referred to as nucleoporins (NUPs), can play the role of both NPC structural components and of docking or interaction partners for transiently associated nuclear transport factors. It is specifically involved in a terminal step of poly(A)+ mRNA transport through the NPC probably by binding the ATP-dependent RNA helicase DBP5 and GFD1 at the cytoplasmic side of the NPC. These interactions are thought to be important for the dissociation of transport proteins such as the heterogeneous nuclear ribonuleoprotein (hnRNP) NAB2 from exported mRNA. {ECO:0000269 PubMed:10523319, ECO:0000269 PubMed:10610322, ECO:0000269 PubMed:10684247, ECO:0000269 PubMed:11336711, ECO:0000269 PubMed:15208322}.
Similarity: Belongs to the GLE1 family
Similarity: Belongs to the GLE1 family. {ECO:0000305}.
Subcellular Location: Nucleus, nuclear pore complex {ECO:0000269 PubMed:10523319}. Nucleus membrane {ECO:0000269 PubMed:10523319}; Peripheral membrane protein {ECO:0000269 PubMed:10523319}; Cytoplasmic side {ECO:0000269 PubMed:10523319}. Nucleus membrane {ECO:0000269 PubMed:10523319}; Peripheral membrane protein {ECO:0000269 PubMed:10523319}; Nucleoplasmic side {ECO:0000269 PubMed:10523319}. Note=Biased towards cytoplasmic side.
Subcellular Location: Nucleus, nuclear pore complex . Nucleus membrane ; Peripheral membrane protein ; Cytoplasmic side . Nucleus membrane ; Peripheral membrane protein ; Nucleoplasmic side . Note=Biased towards cytoplasmic side.
Subunit: The nuclear pore complex (NPC) constitutes the exclusive means of nucleocytoplasmic transport. NPCs allow the passive diffusion of ions and small molecules and the active, nuclear transport receptor-mediated bidirectional transport of macromolecules such as proteins, RNAs, ribonucleoparticles (RNPs), and ribosomal subunits across the nuclear envelope. The 55-60 MDa NPC is composed of at least 31 different subunits: ASM4, CDC31, GLE1, GLE2, NDC1, NIC96, NSP1, NUP1, NUP2, NUP100, NUP116, NUP120, NUP133, NUP145, NUP157, NUP159, NUP170, NUP188, NUP192, NUP42, NUP49, NUP53, NUP57, NUP60, NUP82, NUP84, NUP85, POM152, POM34, SEH1 and SEC1. Due to its 8-fold rotational symmetry, all subunits are present with 8 copies or multiples thereof. GLE1 interacts with the NUP82 subcomplex (NSP1, NUP82, NUP159) via NUP42. It also interacts with GFD1 and the ATP-dependent RNA helicase DBP5
Subunit: The nuclear pore complex (NPC) constitutes the exclusive means of nucleocytoplasmic transport. NPCs allow the passive diffusion of ions and small molecules and the active, nuclear transport receptor-mediated bidirectional transport of macromolecules such as proteins, RNAs, ribonucleoparticles (RNPs), and ribosomal subunits across the nuclear envelope. The 55-60 MDa NPC is composed of at least 31 different subunits: ASM4, CDC31, GLE1, GLE2, NDC1, NIC96, NSP1, NUP1, NUP2, NUP100, NUP116, NUP120, NUP133, NUP145, NUP157, NUP159, NUP170, NUP188, NUP192, NUP42, NUP49, NUP53, NUP57, NUP60, NUP82, NUP84, NUP85, POM152, POM34, SEH1 and SEC1. Due to its 8-fold rotational symmetry, all subunits are present with 8 copies or multiples thereof. GLE1 interacts with the NUP82 subcomplex (NSP1, NUP82, NUP159) via NUP42. It also interacts with GFD1 and the ATP-dependent RNA helicase DBP5. {ECO:0000269 PubMed:10610322, ECO:0000269 PubMed:15208322}.
GO function: enzyme activator activity (IDA); inositol hexakisphosphate binding (IDA); phospholipid binding (IDA); translation initiation factor binding (IPI)
GO process: mRNA export from nucleus (IMP); mRNA processing (IEA); poly(A)+ mRNA export from nucleus (IMP); positive regulation of catalytic activity (IDA); protein transport (IEA); regulation of translational initiation (IMP); regulation of translational termination (IMP)
GO component: cytoplasm (IDA); nuclear pore (IDA); nuclear pore cytoplasmic filaments (IDA)
Domains: GLE1